# Miglitol
KEGG compound C07708

## Properties
Formula: C8H17NO5
Exact mass: 207.1107
Mol weight: 207.22

## Comment
Same as: D00625

## Cross-references
CAS: 72432-03-2
PubChem: 9910
PDB-CCD: MIG[PDBj]
NIKKAJI: J22.799D
